Methylglyoxal degradation in Cereibacter sphaeroides (strain ATCC 17025 / ATH 2.4.3) (Rhodobacter sphaeroides)

Class: Secondary metabolite metabolism

Sub-pathway: (R)-lactate from methylglyoxal
Step 2 of 2: Hydroxyacylglutathione hydrolase, gene gloB (Rsph17025_2206), UniProt A4WUN2, EC 3.1.2.6
  an S-(2-hydroxyacyl)glutathione + H2O = a 2-hydroxy carboxylate + glutathione + H(+) [RHEA:21864]
  Cofactors: Zn(2+)
  Evidence for the pathway: by sequence model
